# cellobiose dehydrogenase (acceptor)
KEGG ortholog K19069
Symbol: CDH
EC: 1.1.99.18

[Functional classification]
KEGG Orthology (KO) > Not Included in Pathway or Brite > Unclassified: metabolism > Enzymes with EC numbers
Enzymes > 1. Oxidoreductases > 1.1  Acting on the CH-OH group of donors > 1.1.99  With unknown physiological acceptors > 1.1.99.18  cellobiose dehydrogenase (acceptor)

[Cross-references]
COG: COG2303
GO: 0047735

[References]
Li B et al. Cellobiose dehydrogenase from Phanerochaete chrysosporium is encoded by two allelic variants. Appl Environ Microbiol 63:796-9 (1997) PMID:9023960
